MST1 (Homo sapiens): relations recorded in Comparative Toxicogenomics Database
Pathway Commons computed the links between genes from records about chemicals. Many just mean that two genes share a chemical or a treatment in the cited papers.

MST1 has its state changed by ABCG2 [PMID 23896426, 37660740]; ESR1 [PMID 23896426, 31689473]; GCLC [PMID 23896426]; MT1A [PMID 22995156, 23896426]; MT2A [PMID 20303360, 21328412, 23896426]; SLC11A2 [PMID 12388109, 22562489, 23896426, 28904291]; SLC39A14 [PMID 23896426, 28904291]; SLC39A8 [PMID 22345571, 23896426, 26102734, 34822840]; SLC47A1 [PMID 23896426, 27871888]; SLC47A2 [PMID 23896426, 27871888]; TNF [PMID 22345571, 23896426]; TRPM7 [PMID 23896426, 32080757]; TRPV5 [PMID 23896426, 23968883]; TRPV6 [PMID 21146870, 23896426, 23968883].
MST1 is affected by 17beta-estradiol [PMID 19429434, 31614463]; 2,3,7,8-tetrachlorodibenzodioxine [PMID 21215274, 27913140]; 2-naphthylamine [PMID 18247414]; 2-palmitoylglycerol [PMID 37199045]; CGP 52608 [PMID 28238834]; L-ascorbic acid [PMID 17639512]; N(alpha)-methyl-L-tryptophan [PMID 31054353]; N-Nitrosopyrrolidine [PMID 32234424]; Nicotine [PMID 18247414]; O-methyleugenol [PMID 32234424]; acrylamide [PMID 32763439]; aflatoxin B1 [PMID 19770486, 20106945, 22100608, 27153756]; atrazine [PMID 22378314]; benzo[a]pyrene [PMID 18247414, 32234424]; bisphenol A [PMID 21786754, 30903817, 33376534]; butanal [PMID 26079696]; cadmium atom; chlorpromazine [PMID 30703373]; copper(II) sulfate [PMID 19549813]; cyclosporin A [PMID 20106945, 21632981, 25562108, 27989131]; dioxygen [PMID 26516004]; entinostat [PMID 27188386]; nickel atom [PMID 24768652, 25583101]; paracetamol [PMID 29067470]; prothioconazole [PMID 35048155].
MST1 is affected by quercetin [PMID 17639512]; raloxifene hydrochloride [PMID 19429434]; silicon dioxide [PMID 25895662]; sodium arsenite [PMID 29301061, 37682722]; tamoxifen [PMID 19429434]; thapsigargin [PMID 22378314]; valproic acid [PMID 29154799]; zinc sulfate [PMID 16330358].
MST1 is in a complex with RORA.